Pathway: CTP biosynthesis via salvage pathway
Organism: Shewanella oneidensis (strain ATCC 700550 / JCM 31522 / CIP 106686 / LMG 19005 / NCIMB 14063 / MR-1)

Class: Pyrimidine metabolism

Sub-pathway: CTP from cytidine
Step 1 of 3: Uridine kinase, gene udk (SO_2617), UniProt Q8EDX4, EC 2.7.1.48
  uridine + ATP = UMP + ADP + H(+) [RHEA:16825]
  cytidine + ATP = CMP + ADP + H(+) [RHEA:24674]
  Location: Cytoplasm
  Evidence for the pathway: by sequence model
